Organism: Methanocorpusculum labreanum (strain ATCC 43576 / DSM 4855 / Z)

Sub-pathway: (S)-dihydroorotate from bicarbonate
Step 1 of 3: Carbamoyl phosphate synthase large chain, gene carB (Mlab_0283), UniProt A2SQ53, EC 6.3.4.16, 6.3.5.5
  hydrogencarbonate + L-glutamine + 2 ATP + H2O = carbamoyl phosphate + L-glutamate + 2 ADP + phosphate + 2 H(+) [RHEA:18633]
  hydrogencarbonate + NH4(+) + 2 ATP = carbamoyl phosphate + 2 ADP + phosphate + 2 H(+) [RHEA:18029]
  Cofactors: Mg(2+), Mn(2+)
  Function: Large subunit of the glutamine-dependent carbamoyl phosphate synthetase (CPSase). CPSase catalyzes the formation of carbamoyl phosphate from the ammonia moiety of glutamine, carbonate, and phosphate donated by ATP, constituting the first step of 2 biosynthetic pathways, one leading to arginine and/or urea and the other to pyrimidine nucleotides. The large subunit (synthetase) binds the substrates ammonia (free or transferred from glutamine from the small subunit), hydrogencarbonate and ATP and carries out an ATP-coupled ligase reaction, activating hydrogencarbonate by forming carboxy phosphate which reacts with ammonia to form carbamoyl phosphate.
  Evidence for the pathway: by sequence model
Step 2 of 3: Aspartate carbamoyltransferase catalytic subunit, gene pyrB (Mlab_0792), UniProt A2SRK7, EC 2.1.3.2
  carbamoyl phosphate + L-aspartate = N-carbamoyl-L-aspartate + phosphate + H(+) [RHEA:20013]
  Function: Catalyzes the condensation of carbamoyl phosphate and aspartate to form carbamoyl aspartate and inorganic phosphate, the committed step in the de novo pyrimidine nucleotide biosynthesis pathway.
  Evidence for the pathway: by sequence model

Sub-pathway: UMP from orotate
Step 1 of 2: Orotate phosphoribosyltransferase, gene pyrE (Mlab_0317), UniProt A2SQ87, EC 2.4.2.10
  orotidine 5'-phosphate + diphosphate = orotate + 5-phospho-alpha-D-ribose 1-diphosphate [RHEA:10380]
  Cofactors: Mg(2+)
  Function: Catalyzes the transfer of a ribosyl phosphate group from 5-phosphoribose 1-diphosphate to orotate, leading to the formation of orotidine monophosphate (OMP).
  Evidence for the pathway: by sequence model

Pathway: UMP biosynthesis via de novo pathway (pyrimidine metabolism) in Methanocorpusculum labreanum (strain ATCC 43576 / DSM 4855 / Z).
